Kinetic measurements of one enzymatic reaction
Acanthamoeba polyphaga mimivirus: tyrosine---tRNA ligase (EC 6.1.1.1), YARS (Q5UPJ7). Source: Virus-encoded aminoacyl-tRNA synthetases: structural and functional characterization of mimivirus TyrRS and MetRS (PMID 17855524).
  - forward direction; rate law Michaelis-Menten; recombinant; pH 7.5, 30 °C; concentration(ATP) 0.0025 M, concentration(L-Tyrosine) 1e-05 M, kcat/Km(L-Tyrosine) 2.52e+05 M^-1 s^-1, Km(L-Tyrosine) 5e-07 M, kcat 0.126 s^-1
  - forward direction; rate law Michaelis-Menten; recombinant; pH 7.5, 30 °C; concentration(ATP) 0.0025 M, Km(L-Tyrosine) 1.7e-06 M, kcat/Km(L-Tyrosine) 8.35e+04 M^-1 s^-1, concentration(L-Tyrosine) 1e-05 M, kcat 0.142 s^-1
  - forward direction; rate law Michaelis-Menten; recombinant; pH 7.5, 30 °C; kcat/Km(L-Tyrosine) 4600 M^-1 s^-1, concentration(L-Tyrosine) 1e-05 M, Km(L-Tyrosine) 4e-06 M, concentration(ATP) 0.0025 M, kcat 0.0183 s^-1
  - forward direction; rate law Michaelis-Menten; recombinant; pH 7.5, 30 °C; kcat 0.0075 s^-1, kcat/Km(L-Tyrosine) 5800 M^-1 s^-1, concentration(ATP) 0.0025 M, Km(L-Tyrosine) 1.3e-06 M, concentration(L-Tyrosine) 1e-05 M
  - forward direction; rate law Michaelis-Menten; recombinant; pH 7.5, 30 °C; concentration(L-Tyrosine) 1e-05 M, concentration(ATP) 0.0025 M, Km(L-Tyrosine) 1.4e-06 M, kcat/Km(L-Tyrosine) 6600 M^-1 s^-1, kcat 0.0093 s^-1
  - forward direction; rate law Michaelis-Menten; recombinant; pH 7.5, 30 °C; Km(L-Tyrosine) 1.3e-06 M, concentration(ATP) 0.0025 M, kcat/Km(L-Tyrosine) 6400 M^-1 s^-1, concentration(L-Tyrosine) 1e-05 M, kcat 0.0083 s^-1
  - forward direction; rate law Michaelis-Menten; recombinant; pH 7.5, 30 °C; Km(L-Tyrosine) 1.6e-05 M, concentration(ATP) 0.0025 M, concentration(L-Tyrosine) 1e-05 M, kcat 0.0025 s^-1, kcat/Km(L-Tyrosine) 160 M^-1 s^-1
  - forward direction; rate law Michaelis-Menten; recombinant; pH 7.5, 30 °C; Km(L-Tyrosine) 3.33e-05 M, kcat 0.01 s^-1, concentration(L-Tyrosine) 1e-05 M, concentration(ATP) 0.0025 M, kcat/Km(L-Tyrosine) 300 M^-1 s^-1
  - forward direction; rate law Michaelis-Menten; recombinant; pH 7.5, 30 °C; concentration(L-Tyrosine) 1e-05 M, kcat/Km(L-Tyrosine) 120 M^-1 s^-1, Km(L-Tyrosine) 9.3e-06 M, concentration(ATP) 0.0025 M, kcat 0.0011 s^-1
  - forward direction; rate law Michaelis-Menten; recombinant; pH 7.5, 30 °C; kcat/Km(L-Tyrosine) 360 M^-1 s^-1, concentration(ATP) 0.0025 M, Km(L-Tyrosine) 2e-05 M, concentration(L-Tyrosine) 1e-05 M, kcat 0.0073 s^-1
  - forward direction; rate law Michaelis-Menten; recombinant; pH 7.5, 30 °C; concentration(L-Tyrosine) 1e-05 M, kcat/Km(L-Tyrosine) 960 M^-1 s^-1, Km(L-Tyrosine) 1.54e-05 M, concentration(ATP) 0.0025 M, kcat 0.0149 s^-1
Escherichia coli: tyrosine---tRNA ligase (EC 6.1.1.1), tyrS (P0AGJ9). Source: A mutant Escherichia coli tyrosyl-tRNA synthetase utilizes the unnatural amino acid azatyrosine more efficiently than tyrosine (PMID 11006270).
  - forward direction; rate law Michaelis-Menten; recombinant; pH 7.5, 30 °C; concentration(unknown compound) 1e-09 to 5e-08 M, Km(L-Tyrosine) 3.3e-06 ± 8e-07 M, concentration(L-Tyrosine) 1e-06 to 6e-05 M, concentration(tRNA(Tyr)) 5 to 50 mg/ml, kcat 0.74 ± 0.06 s^-1
  - forward direction; kcat 1.4 ± 0.3 s^-1, concentration(tRNA(Tyr)) 5 to 50 mg/ml, concentration(L-Tyrosine) 1e-06 to 6e-05 M, concentration(Enzyme) 5e-09 to 5e-08 M, Km(L-Tyrosine) 6.61e-05 ± 1.65e-05 M
Methanocaldococcus jannaschii: tyrosine---tRNA ligase (EC 6.1.1.1), tyrS (Q57834). Source: Major anticodon-binding region missing from an archaebacterial tRNA synthetase (PMID 10585437).
  - forward direction; rate law Michaelis-Menten; recombinant; pH 7.5, 45 °C; concentration(tRNA(Tyr)) 5e-06 to 6e-05 M, concentration(unknown compound) 2.5e-07 M, kcat 0.15 ± 0.01 s^-1, kcat/Km(tRNA(Tyr)) 1e+04 M^-1 s^-1, concentration(ATP) 0.003 M, concentration(L-Tyrosine) 0.0001 M, Km(tRNA(Tyr)) 1.5e-05 ± 3e-06 M
  - forward direction; rate law Michaelis-Menten; recombinant; pH 7.5, 45 °C; kcat/Km(tRNA(Tyr)) 1700 M^-1 s^-1, concentration(L-Tyrosine) 0.0001 M, Km(tRNA(Tyr)) 1.2e-05 ± 4e-06 M, concentration(ATP) 0.003 M, concentration(tRNA(Tyr)) 5e-06 to 6e-05 M, kcat 0.02 ± 0.002 s^-1, concentration(unknown compound) 2.5e-07 M
Thiobacillus ferrooxidans: tyrosine---tRNA ligase (EC 6.1.1.1), tyrS (P41256). Source: Conserved amino acids near the carboxy terminus of bacterial tyrosyl-tRNA synthetase are involved in tRNA and Tyr-AMP binding (PMID 11240138).
  - forward direction; recombinant; pH 8; Km(ATP) 0.00013 M, concentration(ATP) 0 to 0.005 M, concentration(L-Tyrosine) 0 to 0.0001 M, kcat 7.7 s^-1, Km(tRNA(Tyr)) 2.54e-06 M, concentration(tRNA(Tyr)) 0 to 8 mg/ml, Km(L-Tyrosine) 2.68e-05 M
  - forward direction; concentration(tRNA(Tyr)) 0 to 8 mg/ml, concentration(L-Tyrosine) 0.0001 M, kcat 7.2 s^-1, Km(tRNA(Tyr)) 3.96e-06 M, concentration(ATP) 0.005 M
  - forward direction; concentration(L-Tyrosine) 0.0001 M, concentration(tRNA(Tyr)) 0 to 8 mg/ml, concentration(ATP) 0.005 M, Km(tRNA(Tyr)) 1.99e-05 M
  - forward direction; concentration(tRNA(Tyr)) 0 to 8 mg/ml, concentration(ATP) 0.005 M, concentration(L-Tyrosine) 0.0001 M, Km(tRNA(Tyr)) 3.67e-05 M

Reaction: ATP + L-Tyrosine + tRNA(Tyr) <-> Diphosphate + AMP + L-Tyrosyl-tRNA(Tyr) (SABIO-RK)